Left side:
- a neolactoside nLc4Cer [β-D-Gal-(1→4)-β-D-GlcNAc-(1→3)-β-D-Gal-(1→4)-β-D-Glc-(1↔1')-Cer]: CHEBI:90376; formula C30H50N2O23R2, charge 0; SMILES *C(=O)N[C@@H](CO[C@@H]1O[C@H](CO)[C@@H](O[C@@H]2O[C@H](CO)[C@H](O)[C@H](O[C@@H]3O[C@H](CO)[C@@H](O[C@@H]4O[C@H](CO)[C@H](O)[C@H](O)[C@H]4O)[C@H](O)[C@H]3NC(C)=O)[C@H]2O)[C@H](O)[C@H]1O)[C@@H](*)O
- CMP-N-acetyl-beta-neuraminate [CMP-N-acetyl-β-neuraminate(2−)]: CHEBI:57812; formula C20H29N4O16P, charge -2; SMILES CC(=O)N[C@H]1[C@H]([C@H](O)[C@H](O)CO)O[C@](OP(=O)([O-])OC[C@H]2O[C@@H](n3ccc(N)nc3=O)[C@H](O)[C@@H]2O)(C(=O)[O-])C[C@@H]1O
Right side:
- a neolactoside IV(3)-alpha-NeuAc-nLc4Cer [α-Neu5Ac-(2→3)-β-D-Gal-(1→4)-β-D-GlcNAc-(1→3)-β-D-Gal-(1→4)-β-D-Glc-(1↔1')-Cer(1−)]: CHEBI:90390; formula C41H66N3O31R2, charge -1; SMILES *C(=O)N[C@@H](CO[C@@H]1O[C@H](CO)[C@@H](O[C@@H]2O[C@H](CO)[C@H](O)[C@H](O[C@@H]3O[C@H](CO)[C@@H](O[C@@H]4O[C@H](CO)[C@H](O)[C@H](O[C@]5(C(=O)[O-])C[C@H](O)[C@@H](NC(C)=O)[C@H]([C@H](O)[C@H](O)CO)O5)[C@H]4O)[C@H](O)[C@H]3NC(C)=O)[C@H]2O)[C@H](O)[C@H]1O)[C@@H](*)O
- CMP [cytidine 5'-monophosphate(2−)]: CHEBI:60377; formula C9H12N3O8P, charge -2; SMILES Nc1ccn([C@@H]2O[C@H](COP(=O)([O-])[O-])[C@@H](O)[C@H]2O)c(=O)n1
- H(+) [hydron]: CHEBI:15378; formula H, charge 1; SMILES [H+]
Reaction SMILES (left to right): *C(=O)N[C@@H](CO[C@@H]1O[C@H](CO)[C@@H](O[C@@H]2O[C@H](CO)[C@H](O)[C@H](O[C@@H]3O[C@H](CO)[C@@H](O[C@@H]4O[C@H](CO)[C@H](O)[C@H](O)[C@H]4O)[C@H](O)[C@H]3NC(C)=O)[C@H]2O)[C@H](O)[C@H]1O)[C@@H](*)O.[H][C@@]1([C@H](O)[C@H](O)CO)O[C@](OP(=O)([O-])OC[C@H]2O[C@@H](N3C=CC(N)=NC3=O)[C@H](O)[C@@H]2O)(C(=O)[O-])C[C@H](O)[C@H]1NC(C)=O>>*C(=O)N[C@@H](CO[C@@H]1O[C@H](CO)[C@@H](O[C@@H]2O[C@H](CO)[C@H](O)[C@H](O[C@@H]3O[C@H](CO)[C@@H](O[C@@H]4O[C@H](CO)[C@H](O)[C@H](O[C@]5(C(=O)[O-])C[C@H](O)[C@@H](NC(C)=O)[C@]([H])([C@H](O)[C@H](O)CO)O5)[C@H]4O)[C@H](O)[C@H]3NC(C)=O)[C@H]2O)[C@H](O)[C@H]1O)[C@@H](*)O.NC1=NC(=O)N([C@@H]2O[C@H](COP(=O)([O-])[O-])[C@@H](O)[C@H]2O)C=C1.[H+]
Status: approved, chemically balanced.

Enzymes curated in Swiss-Prot (4 proteins, 4 organisms):
- Homo sapiens (Human): ST3GAL4, CMP-N-acetylneuraminate-beta-galactosamide-alpha-2,3-sialyltransferase 4 (Q11206; physiological direction left-to-right; experimental; PMID:8611500)
- Mus musculus (Mouse): St3gal4, CMP-N-acetylneuraminate-beta-galactosamide-alpha-2,3-sialyltransferase 4 (Q91Y74; physiological direction left-to-right; by similarity)
- Pan troglodytes (Chimpanzee): ST3GAL4, CMP-N-acetylneuraminate-beta-galactosamide-alpha-2,3-sialyltransferase 4 (P61130; physiological direction left-to-right; by similarity)
- Rattus norvegicus (Rat): St3gal4, CMP-N-acetylneuraminate-beta-galactosamide-alpha-2,3-sialyltransferase 4 (P61131; physiological direction left-to-right; by similarity)

Literature: PMID:10206952, PMID:8611500

These participants make up RHEA:65432: a neolactoside nLc4Cer + CMP-N-acetyl-beta-neuraminate = a neolactoside IV(3)-alpha-NeuAc-nLc4Cer + CMP + H(+)
Gene Ontology function: GO:0008118 N-acetyllactosaminide alpha-2,3-sialyltransferase activity
Specific form of: a beta-D-galactosyl-(1->4)-N-acetyl-beta-D-glucosaminyl derivative + CMP-N-acetyl-beta-neuraminate = an N-acetyl-alpha-neuraminyl-(2->3)-beta-D-galactosyl-(1->4)-N-acetyl-beta-D-glucosaminyl derivative + CMP + H(+) (RHEA:52316)
General form of 1 reaction(s):
- a neolactoside nLc4Cer(d18:1(4E)) + CMP-N-acetyl-beta-neuraminate = a neolactoside IV(3)-alpha-NeuAc-nLc4Cer(d18:1(4E)) + CMP + H(+) (RHEA:18913)
